Organism: Xanthomonas oryzae pv. oryzae (strain KACC10331 / KXO85)

Sub-pathway: dUMP from dCTP (dUTP route)
Step 1 of 2: dCTP deaminase, gene dcd (XOO3278), UniProt Q5GXN9, EC 3.5.4.13
  dCTP + H2O + H(+) = dUTP + NH4(+) [RHEA:22680]
  Function: Catalyzes the deamination of dCTP to dUTP.
  Evidence for the pathway: by sequence model
Step 2 of 2: Deoxyuridine 5'-triphosphate nucleotidohydrolase, gene dut (XOO0497), UniProt Q5H5L9, EC 3.6.1.23
  dUTP + H2O = dUMP + diphosphate + H(+) [RHEA:10248]
  Cofactors: Mg(2+)
  Function: This enzyme is involved in nucleotide metabolism: it produces dUMP, the immediate precursor of thymidine nucleotides and it decreases the intracellular concentration of dUTP so that uracil cannot be incorporated into DNA.
  Evidence for the pathway: by sequence model

Pathway: dUMP biosynthesis (pyrimidine metabolism) in Xanthomonas oryzae pv. oryzae (strain KACC10331 / KXO85).
